Penicillin G
Rattus norvegicus, Comparative Toxicogenomics Database, MeSH D010400

Penicillin G results in increased activity of protein:
- Abcc2 (PMID 15904671)

Penicillin G results in increased expression of protein:
- Nes (PMID 16137769)

Penicillin G results in decreased activity of protein:
- Pgd (PMID 15558954)

Interactions in context:
- Penicillin G inhibits the reaction [SLC22A8 protein results in increased uptake of Cimetidine] (PMID 15319347)
- Penicillin G inhibits the reaction [SLC22A8 protein results in increased uptake of estrone sulfate] (PMID 10224140)
- Penicillin G inhibits the reaction [SLC22A8 protein results in increased uptake of Famotidine] (PMID 15319347)
- Penicillin G inhibits the reaction [SLC22A8 protein results in increased uptake of Ranitidine] (PMID 15319347)
- Probenecid inhibits the reaction [SLC22A8 protein results in increased uptake of Penicillin G] (PMID 35019195)
- SLC22A8 protein results in increased uptake of Penicillin G (PMID 35019195)
- tranilast inhibits the reaction [SLC22A8 protein results in increased uptake of Penicillin G] (PMID 35019195)

Effects on cell and tissue processes:
- Penicillin G results in increased evoked excitatory postsynaptic potential, in CA1 Region, Hippocampal, Pyramidal Cells (PMID 34536444)
- [Probenecid affects xenobiotic transmembrane transport] which results in decreased uptake of Penicillin G, in Kidney (PMID 35019195)
- [tranilast affects xenobiotic transmembrane transport] which results in decreased uptake of Penicillin G, in Kidney (PMID 35019195)
- Penicillin G results in decreased xenobiotic transport across blood-brain barrier, in Blood-Brain Barrier (PMID 2117062)
- [Penicillin G results in decreased xenobiotic transport across blood-brain barrier] which results in decreased transport of Acetic Acid, in Blood-Brain Barrier (PMID 2117062)
- [Penicillin G results in decreased xenobiotic transport across blood-brain barrier] which results in decreased transport of Salicylic Acid, in Blood-Brain Barrier (PMID 2117062)
